Adaptive and pro-apoptotic pathways of the UPR
PERK-Opathies: An Endoplasmic Reticulum Stress Mechanism Underlying Neurodegeneration. Michelle C. Bell, et al. Curr Alzheimer Res. 2016;13(2):150-163. PMC6542591, F1

Under homeostatic conditions, IRE1, PERK, and ATF6 are anchored to the ER membrane by association with BiP. Upon activation of the UPR, BiP releases the effectors of the three branches of the UPR. (A) In the pro-survival, adaptive response, IRE1 dimerizes and autophosphorylates. Phosphorylated IRE1 activates XBP1, which in turn is translocated into the nucleus to upregulate the transcription of other adaptive UPR genes. Meanwhile, PERK dimerizes, autophosphorylates, and targets eiF2α and Nrf2. Once phosphorylated, eIF2α cannot contribute to activation of eIF2 thereby halting the initiation of translation. This provides relief to the ER by reducing input. Nonetheless, uORF-containing transcripts, such as ATF4, elude the attenuation of translation and become enriched. ATF4 can transactivate other adaptive UPR genes as well as trigger GADD34 activity. In turn, GADD34 dephosphorylates eIF2α, which restarts initiation of translation. Once phosphorylated, Nrf2 also serves as a transactivator for pro-survival genes. ATF6, the third branch of the UPR, translocates into the nucleus to enhance transcription of UPR genes such as XBP1. (B) Chronic activation of the UPR leads to pro-apoptotic signals. IRE1 induces apoptosis by activating ASK1 and consequently JNK. In the PERK pathway, sustained attenuation of translation by p-eIF2α suppresses protein synthesis. Neurons are particularly susceptible to the impact of prolonged reduction of nascent proteins. In the pro-apoptotic phase of ATF4, CHOP induces cell death cascades; long-term activation of the ATF4-GADD34 pathway leads to activation of the pro-apoptotic protein TP53. Abbreviations: UPR: unfolded protein response; IRE1: inositol-requiring enzyme 1; PERK: protein kinase R-like ER kinase; ATF6: cyclic AMP-dependent transcription factor-6; XBP1: X box-binding protein 1; eIF2α: eukaryotic initiation factor 2α; Nrf2: nuclear factor erythroid 2-related factor 2; ATF4: cyclic AMP-dependent transcription factor-4; uORF: upstream open reading frame; GADD34: growth arrest DNA damage-inducible GADD34; ASK1: apoptosis signal-regulated kinase 1; JNK: c-Jun N-terminal kinase; CHOP: C-EBP-homologous protein; TP53: cellular tumor antigen p53.

Candidate Homo sapiens genes, from OCR of the figure and alias matching: ATF6, XBP1, EIF2A, ATF4
